Curated chemical-gene interactions, Comparative Toxicogenomics Database
Organism: Homo sapiens

Interactions in context:
- the compound binds to and results in decreased activity of CYP19A1 protein (PMID 39746524)
- the compound inhibits the reaction [Lipopolysaccharides results in increased expression of TNF protein] (PMID 28339004)
- the compound binds to and results in decreased activity of TOP1 protein (PMID 25118649)
- the compound binds to and results in decreased activity of TOP2B protein (PMID 25118649)

Effects on cell and tissue processes:
- the compound results in increased negative regulation of estradiol secretion, in Placenta, Tumor Cells, Cultured (PMID 39746524)

Compound: cyclocurcumin (MeSH C000723449)
